Rubisco shunt

Organisms with evidence: Vitis vinifera, Hordeum vulgare, Glycine max, Brassica rapa, Arabidopsis thaliana, Arabidopsis lyrata, Arabidopsis thaliana, Brassica napus, Ricinus communis, Zea mays
Source: PlantCyc 17.0

Identifier: PWY-5723
Pathway class: Generation of Precursor Metabolites and Energy
Expected taxonomic range: Spermatophyta
References: PMID 15592419, 17557808, 15347783, 20406696, 8093040

Summary:
Oil is a major carbon reserve in most plant seeds. Conversion of carbohydrates to oil is generally achieved by glycolysis I (from glucose 6-phosphate) and glycolysis IV. Pyruvate, the end product of glycolysis, is further decarboxylated to acetyl-CoA, the precursor for fatty acid and oil biosynthesis. However, in the process, one-third of carbon is lost as CO2. An elegant experiment recently reported by Schwender et. al.[PMID 15592419], illustrated the existence of a Rubisco shunt. Comparing to glycolysis, the Rubisco shunt results in an increase of carbon conversion efficiency, yielding 20% more acetyl-CoA with 40% less carbon loss. They further showed that in oilseed rape, the Rubisco shunt is responsible for the production of 37% -75% of phosphoglycerate in the developing embryo. There are three stages in the Rubisco shunt. Stage I is composed of the non-oxidative pentose phosphate pathway (in reverse direction of what is shown in pentose phosphate pathway (non-oxidative branch) I), where a series re-arrangement of carbon skeleton converts the six-carbon sugar fructose-6-phosphate to the five-carbon sugar ribulose-5-phosphate. Ribulose-5-phosphate is further converted to ribulose-1,5-bisphosphate. The net change is: 5 fructose-6-phosphate = 6 ribulose-1,5-bisphosphate Stage II is catalyzed by the carboxylase activity of Rubisco, which fixes one molecule CO2 with one molecule ribulose-1,5-bisphosphate yielding two molecules three-carbon phosphoglycerate. The net change is: 6 ribulose-1,5-bisphosphate + 6 CO2 = 12 phosphoglycerate In stage III, phosphoglycerate is converted to pyruvate via the later steps of glycolysis. Pyruvate is further metabolized to acetyl-CoA which fuels fatty acid biosynthesis (fatty acid biosynthesis initiation (type II) and seed oil (diacylglycerol and triacylglycerol biosynthesis) accumulation. The net change is: 12 phosphoglycerate = 12 acetyl-CoA + 12 CO2 Overall, the net carbon stoichiometry via Rubisco shunt is: 5 fructose-6-phosphate = 12 acetyl-CoA + 6 CO2 Comparing to glycolysis: 5 fructose-6-phosphate = 10 acetyl-CoA + 10 CO2 Thus Rubisco shunt allows the conversion of carbohydrate into 20% more acetyl-CoA than glycolysis, and has 40% less carbon loss as CO2. Note that there is no active Calvin-Benson-Bassham cycle following the Rubisco step in developing seeds. This allows the continuation of Rubisco shunt to stage III. The whole pathway is located in the plastid.

Reaction steps:
1. β-D-fructofuranose 6-phosphate + D-glyceraldehyde 3-phosphate <=> D-erythrose 4-phosphate + D-xylulose 5-phosphate (EC 2.2.1.1; 2TRANSKETO-RXN)
   enzyme: transketolase [Arabidopsis thaliana], encoded by AT3G60750
2. β-D-fructofuranose 6-phosphate + D-erythrose 4-phosphate <=> D-sedoheptulose 7-phosphate + D-glyceraldehyde 3-phosphate (EC 2.2.1.2; TRANSALDOL-RXN)
   enzyme: transaldolase [Arabidopsis thaliana], encoded by AT2G45290
3. D-sedoheptulose 7-phosphate + D-glyceraldehyde 3-phosphate <=> D-ribose 5-phosphate + D-xylulose 5-phosphate (EC 2.2.1.1; 1TRANSKETO-RXN)
   enzyme: transketolase [Arabidopsis thaliana], encoded by AT2G45290, AT3G60750
4. D-ribose 5-phosphate <=> D-ribulose 5-phosphate (EC 5.3.1.6; RIB5PISOM-RXN)
   enzyme: ribose-5-phosphate isomerase [Arabidopsis thaliana], encoded by AT2G01290
5. D-xylulose 5-phosphate <=> D-ribulose 5-phosphate (EC 5.1.3.1; RIBULP3EPIM-RXN)
   no enzyme is linked to this step in the database
   follows step 3
6. D-ribulose 5-phosphate + ATP <=> H+ + D-ribulose-1,5-bisphosphate + ADP (EC 2.7.1.19; PHOSPHORIBULOKINASE-RXN)
   enzyme: phosphoribulokinase [Arabidopsis thaliana], encoded by AT1G32060; evidence: PMID 16258009. Note: The Arabidopsis thaliana gene PRK encoding a phosphoribulokinase (PRK) was expressed in E. coli and purified as monomers. In vitro reconstitution of the PRK complex showed that PRK forms a dimer of apparent mass of 110 kDa under oxidizing conditions (the size was reduced to 97 kDa under reducing conditions). This complex can further be assembled in the chloroplastic glyceraldehyde 3-phosphate dehydrogenase/phosphoribulokinase supracomplex.
   follows step 4
7. D-ribulose-1,5-bisphosphate + CO2 + H2O => 2 3-phospho-D-glycerate + 2 H+ (EC 4.1.1.39; RIBULOSE-BISPHOSPHATE-CARBOXYLASE-RXN)
   enzyme: Ribulose-1,5-biphosphate carboxylase/oxygenase [Chlamydomonas reinhardtii], gene not recorded (protein Rubisco). Note: Ribulose-1,5-biphosphate carboxylase/oxygenase catalyzes the addition of gaseous carbon dioxide to ribulose-1,5-biphosphate (RuBP), generating two molecules of 3-phosphoglyceric acid (3-PGA), and is thus the key enzyme in CO2 assimilation. In Chlamydomonas as in higher plants, the enzyme is hexadecamer composed of eight large subunits and eight small subunits.
8. 3-phospho-D-glycerate <=> 2-phospho-D-glycerate (EC 5.4.2.12; 3PGAREARR-RXN)
   enzyme: phosphoglycerate mutase [Zea mays], encoded by PGAM-i; evidence: PMID 2480892. Note: The phosphoglycerate mutase isolated from maize was shown to catalyze the interconversion of glycerate-3-phosphate and glycerate-2-phosphate in a 2,3-biphosphoglycerate-independent fashion. Unlike yeast and human phosphoglycerate mutases which appear to be tetrameric, the maize isomer is monomeric.
   enzyme: phosphoglycerate mutase [Ricinus communis], gene not recorded; located in plastid; evidence: PMID 3004361. Note: Two enzymes with phosphoglycomutase activity were isolated from the endosperm of Ricinus communis (Castor oil plants) seeds harvested 30 to 40 days after anthesis; one plastidic, the other cytosolic. The plastidic protein (this protein) was purified to a specific activity of 83.8 μmol.min^-1.mgprotein-1. The purified enzyme could be kept at -20°C in 10 mM K-phosphate containing 20-25% glycerol for at least one month without any loss of activity. However, at pH values lower than 6.8, activity decreases rapidly, and at pH 5.5 the enzyme is completely inactivated after 8h at 4°C. By contrast, when the enzyme is kept at pH 11.0 for 24h at 4°C, only 15% of activity is lost. A 50% decrease in activity was determined after 50 min at 50°C and 8 min at 60°C (the enzyme was not protected from inactivation by 3-phospho-D-glycerate, 2-phospho-D-glycerate, 2,3-diphospho-D-glycerate or phosphate). A variety of metabolic effectors (listed in ) were tested to determine their influence on the enzyme activity. None of them had any effect on the enzyme. Moreover, no divalent cations were required for activity.
   enzyme: phosphoglycerate mutase [Ricinus communis], gene not recorded; evidence: PMID 3004361. Note: Two enzymes with phosphoglycomutase activity were isolated from the endosperm of Ricinus communis (Castor oil plants) seeds harvested 30 to 40 days after anthesis; one plastidic, the other cytosolic. The cytosolic protein (this protein) was partially purified to a specific activity of 622.5 μmol.min^-1.mgprotein-1. The purified enzyme could be kept at -20°C in 10 mM K-phosphate containing 20-25% glycerol for at least one month without any loss of activity. However, at pH values lower than 6.8, activity decreases rapidly, and at pH 5.5 the enzyme is completely inactivated after 8h at 4°C. By contrast, when the enzyme is kept at pH 11.0 for 24h at 4°C, only 15% of activity is lost. A 50% decrease in activity was determined after 125 min at 50°C and 25 min at 60°C (the enzyme was not protected from inactivation by 3-phospho-D-glycerate, 2-phospho-D-glycerate, 2,3-diphospho-D-glycerate or phosphate). A variety of metabolic effectors (listed in ) were tested to determine their influence on the enzyme activity. None of them had any effect on the enzyme. Moreover, no divalent cations were required for activity.
9. 2-phospho-D-glycerate <=> phosphoenolpyruvate + H2O (EC 4.2.1.11; 2PGADEHYDRAT-RXN)
   enzyme: enolase [Arabidopsis thaliana], encoded by AT2G36530; evidence: PMID 12032082. Note: An Arabidopsis thaliana mutant (los2) was characterized, which exhibits a wilting phenotype under cold and light growth conditions (no phenotype was observed under dark cold or normal growth conditions). The point mutation was identified in the LOS gene which was predicted to encode a protein with enolase (phosphopyruvate hydratase) activity. The gene was heterologously expressed in E. coli where its function was confirmed. Expression of the los2 mutant gene produced a protein with a significantly reduced activity at 22°C. Tissue extracts of the mutant Arabidopsis plants also had a significantly lower enolase activity at 22°C.
   enzyme: enolase [Ricinus communis], gene not recorded; activated by Mg2+; inhibited by 2-phosphoglycolate (competitive), pyrophosphate (competitive), Ni2+ (competitive), fluoride, Ca2+ (noncompetitive); evidence: PMID 6486806. Note: Enolases catalyze the freely reversible interconversion between 2-phosphoglycerate (2PGA) and phosphoenolpyruvate (PEP). This enolase has an absolute requirement for divalent metal ions (Mg2+ displaying the highest activity increase; Km value of 1.4 mM). Another enolase was isolated from spinach chloroplasts. Both enolases share identical pH optima of 7.5 in the direction of PEP formation but have distinct optima for the reverse reaction of 2PGA formation: 7.8 for the cytosolic isozyme and 6.0 for the plastidic isozyme. A Ki value of 0.4 mM was determined for the competitive inhibitor 2-phosphoglycolate.
   enzyme: enolase [Hevea brasiliensis], encoded by ENO1; evidence: PMID 11106410. Note: A gene encoding a protein with enolase activity was isolated from fresh latex of Hevea brasiliensis (rubber tree clone RRIM 600) using degenerate primers designed using conserved regions of several plant enolases. The gene was recombinantly expressed in E. coli. The recombinant protein was purified and assessed for activity, which was shown to be that of an enolase with a specific activity of 22 U.mg^-1 protein. It was shown that this protein has allergenic properties: 14.5% of patients with a latex allergy possessed IgEs binding to the enolase.
   enzyme: phosphopyruvate hydratase [Arabidopsis thaliana], encoded by AT1G74030; located in plastid
   enzyme: enolase [Ricinus communis], gene not recorded; activated by Mg2+; inhibited by pyrophosphate (competitive), Ca2+ (competitive), fluoride, Ni2+ (competitive), 2-phosphoglycolate (competitive); evidence: PMID 6486806. Note: Enolases catalyze the freely reversible interconversion between 2-phosphoglycerate (2PGA) and phosphoenolpyruvate (PEP). This enolase has an absolute requirement for divalent metal ions (Mg2+ displaying the highest activity increase; Km value of 1.4 mM). Another enolase was isolated from spinach cytosol. Both enolases share identical pH optima of 7.5 in the direction of PEP formation but have distinct optima for the reverse reaction of 2PGA formation: 6.0 for the plastidic isozyme and 7.8 for the cytosolic isozyme. A Ki value of 0.8 mM was determined for the competitive inhibitor 2-phosphoglycolate. Although the enzyme is able to work in a reversible fashion, the acidic pH optimum in the reverse direction (PEP formation) and the relatively high PEP Km would combine to render the plastid enolase effectively irreversible in vivo, perhaps contributing to the unidirectionality of the carbon flow.
   follows step 7
10. H+ + phosphoenolpyruvate + ADP => pyruvate + ATP (EC 2.7.1.40; PEPDEPHOS-RXN)
   enzyme: pyruvate kinase [Brassica napus], gene not recorded; activated by D-gluconate 6-phosphate (allosteric); inhibited by oxalate, 2-oxoglutarate, citrate; located in plastid; evidence: PMID 11913971. Note: Pyruvate kinase is an important regulatory enzyme of glycolysis that catalyzes the irreversible phosphorylation of ADP at the expense of phosphoenolpyruvate (PEP), yielding pyruvate and ATP. Although pyruvate kinase is located in the cytosol of eukaryotic cells, it is also known to exist in the plastids of vascular plants and green algae. In plants, pyruvate kinase is thought to be a primary regulator of glycotytic flux to pyruvate. The plastidic (leucoplast) pyruvate kinase purified from Brassica napus has a specific activity of 28 μmol PEP utilized/min/mg protein. This heterohexameric (α and β subunits) protein has the interesting kinetic feature of being activated by 6-P gluconate, the product of the first committed step of the oxidative pentose-P pathway, an essential generator of reducing power (NADPH).
   enzyme: pyruvate kinase [Brassica napus], gene not recorded; activated by L-aspartate (allosteric); inhibited by rutin, L-glutamate (allosteric), quercetin, oxalate; evidence: PMID 10880971. Note: Pyruvate kinase is an important regulatory enzyme of glycolysis that catalyzes the irreversible phosphorylation of ADP at the expense of phosphoenolpyruvate (PEP), yielding pyruvate and ATP. Although pyruvate kinase is located in the cytosol of eukaryotic cells, it is also known to exist in the plastids of vascular plants and green algae. In plants, pyruvate kinase is thought to be a primary regulator of glycotytic flux to pyruvate. The cytosolic pyruvate kinase (PKc) purified from Brassica napus has a specific activity of 51 μmol PEP utilized/min/mg protein. This homotetrameric protein exhibits a broad pH profile centered at about 6.8 although increased catalytic efficiency for PEP and inhibitor sensitivity is reported at pH 7.4. It also displays an absolute dependence for both K+ and Mg2+ and a nonabsolute specificity for ADP, with good use of alternative purine and pyrimidine nucleotide diphosphates (particularly UDP). Notably, L-glutamate is an effective inhibitor whilst L-aspartate acts as activator for PKc. Oxalate, which shares a close structural similarity with the enolate form of pyruvate, was also shown to act as potent inhibitor of PKc.
   enzyme: pyruvate kinase [Brassica rapa], gene not recorded; activated by L-aspartate, CMP (allosteric), UDP (allosteric), GDP, L-tryptophan, 3-phospho-D-glycerate, GMP, AMP, phosphate; inhibited by ATP (noncompetitive), Ca2+, ATP (competitive), Ni2+, oxalate (competitive), oxalate (noncompetitive), citrate, fumarate; located in leucoplast; evidence: PMID 10412228. Note: An enzyme with plastidic pyruvate kinase activity was isolated from leucoplast of developing seeds of Brassica rapa. The enzyme has a molecular mass of 266 kDa, comparable to that of the enzyme isolated from germinating Ricinus communis endosperm. Although the enzyme is most probably a complex, its exact structure was not determined. The enzyme was shown to have a strict requirement for both the divalent ion Mg2+ and the univalent ion K+. No possible substitutes were identified. The enzyme has a broad optimum pH spectrum between 6.8-7.8. ATP and oxalate were two strong inhibitors which are both competitive with respect to PEP and non-competitive with respect to ADP. A number of other inhibitors as well as activators were identified in this study.
   enzyme: pyruvate kinase [Arabidopsis thaliana], encoded by AT1G32440; located in chloroplast stroma; evidence: PMID 17557808, 17892448. Note: The Arabidopsis genome has 14 predicted pyruvate kinase genes. Three were experimentally shown located in the chloroplast and have pyruvate enzyme activities. One encodes the alpha subunit (PKp1, or PKp-alpha), two for the beta subunit (PKp2 and PKp3, or PKp-beta1 and PKp-beta2, respectively). The native enzyme is a hetero-octamer, in a composition of 4alpha4beta. Both alpha and beta subunits are required for enzyme activity. The alphabeta1 composition is more active. Its Vmax is 2-fold higher than that of the alphabeta2 enzyme. The alphabeta1 enzyme also has a lower Km for PEP and ADP, lower sensitivity to activator and inhibitor, and ability to use other NDPs more efficiently. The alphabeta2 enzyme is less active and more susceptible to metabolite-state regulation. It is not clear of what special roles the alphabeta2 enzyme plays.
   enzyme: pyruvate kinase [Musa acuminata], gene not recorded; inhibited by L-glutamate (allosteric), ATP (allosteric), β-D-fructofuranose 1,6-bisphosphate; evidence: PMID 11104698. Note: An enzyme with cytosolic pyruvate kinase activity was isolated from the pulp of peeled banana (Musa acuminata) fruits. The enzyme was purified 543-fold to a final specific activity of 59.7 units/mg. The purified enzyme is relatively heat-stable because it retained 92% of its activity following 5 min of inculation at 55°C. The protein cross-reacts strongly to antibodies raised against the Brassica napus PKc enzyme whereas no cross-reaction is observed using Ricinus communis PKp-raised antibodies. The enzyme display a broad profile of optimum pH centered around 6.9. Moreover, it shows an absolute requirement for both a univalent and a divalent cation such as the K+/Mg2+ or NH4+/Mn2+ pairs (although the latter pair has a lower catalytic efficiency than with the former). Unlike Ricinus communis PKc, this enzyme did not show any substrate inhibition by ADP. A large number of potential inhibitors were assayed at both pH 6.9 and 7.5. L-Glutamate and MgATP were the two most effective inhibitors. Fructose 1,6-bisphosphate also led to a relative decrease in activity. Note: Although this enzyme is referred to as 'cytosolic' by the authors, this statement was not experimentally verified in the publication other than through recognition by antibodies raised against the plastidic or cytosolic pyruvate kinases of other plant species. An enzyme with cytosolic pyruvate kinase activity was isolated from the pulp of peeled banana (Musa acuminata) fruits. The enzyme was purified 543-fold to a final specific activity of 59.7 units/mg. The purified enzyme is relatively heat-stable because it retained 92% of its activity following 5 min of inculation at 55°C. The protein cross-reacts strongly to antibodies raised against the Brassica napus PKc enzyme whereas no cross-reaction is observed using Ricinus communis PKp-raised antibodies. The enzyme display a broad profile of optimum pH centered around 6.9. Moreover, it shows an absolute requirement for both a univalent and a divalent cation such as the K+/Mg2+ or NH4+/Mn2+ pairs (although the latter pair has a lower catalytic efficiency than with the former). Unlike Ricinus communis PKc, this enzyme did not show any substrate inhibition by ADP. A large number of potential inhibitors were assayed at both pH 6.9 and 7.5. L-Glutamate and MgATP were the two most effective inhibitors. Fructose 1,6-bisphosphate also led to a relative decrease in activity. Note: Although this enzyme is referred to as 'cytosolic' by the authors, this statement was not experimentally verified in the publication other than through recognition by antibodies raised against the plastidic or cytosolic pyruvate kinases of other plant species. An enzyme with cytosolic pyruvate kinase activity was isolated from the pulp of peeled banana (Musa acuminata) fruits. The enzyme was purified 543-fold to a final specific activity of 59.7 units/mg. The purified enzyme is relatively heat-stable because it retained 92% of its activity following 5 min of inculation at 55°C. The protein cross-reacts strongly to antibodies raised against the Brassica napus PKc enzyme whereas no cross-reaction is observed using Ricinus communis PKp-raised antibodies. The enzyme display a broad profile of optimum pH centered around 6.9. Moreover, it shows an absolute requirement for both a univalent and a divalent cation such as the K+/Mg2+ or NH4+/Mn2+ pairs (although the latter pair has a lower catalytic efficiency than with the former). Unlike Ricinus communis PKc, this enzyme did not show any substrate inhibition by ADP. A large number of potential inhibitors were assayed at both pH 6.9 and 7.5. L-Glutamate and MgATP were the two most effective inhibitors. Fructose 1,6-bisphosphate also led to a relative decrease in activity. Note: Although this enzyme is referred to as 'cytosolic' by the authors, this statement was not experimentally verified in the publication other than through recognition by antibodies raised against the plastidic or cytosolic pyruvate kinases of other plant species.
   enzyme: pyruvate kinase [Arabidopsis thaliana], gene not recorded; located in chloroplast stroma; evidence: PMID 17892448, 17557808. Note: The Arabidopsis genome has 14 predicted pyruvate kinase genes. Three were experimentally shown located in the chloroplast and have pyruvate enzyme activities. One encodes the alpha subunit (PKp1, or PKp-alpha), two for the beta subunit (PKp2 and PKp3, or PKp-beta1 and PKp-beta2, respectively). The native enzyme is a hetero-octamer, in a composition of 4alpha4beta. Both alpha and beta subunits are required for enzyme activity. The alphabeta1 composition is more active. Its Vmax is 2-fold higher than that of the alphabeta2 enzyme. The alphabeta1 enzyme also has a lower Km for PEP and ADP, lower sensitivity to activator and inhibitor, and ability to use other NDPs more efficiently. The alphabeta2 enzyme is less active and more susceptible to metabolite-state regulation. It is not clear of what special roles the alphabeta2 enzyme plays.
   follows step 7

Genes (9): AT3G60750, AT2G45290, AT2G01290, AT1G32060, PGAM-i, AT2G36530, ENO1, AT1G74030, AT1G32440
